SVV 3C proteinase (3Cpro) targeting Nrf2/HO-1 to facilitate viral replication
Seneca Valley virus 3C protease targets the Nrf2/HO-1 pathway to antagonize its antiviral activity. Jiangwei Song, et al. J Virol. 2026 Feb;100(2). PMC12911901, F9

Proposed model for SVV 3C proteinase (3Cpro) targeting Nrf2/HO-1 to facilitate viral replication. SVV infection elicited cellular oxidative stress through the induction of reactive oxygen species (ROS) production, glutathione depletion, and the suppression of the nuclear factor erythroid 2-related factor 2 (Nrf2)/heme oxygenase-1 (HO-1) pathway. Mechanistically, the viral 3Cpro targets the Nrf2/HO-1 axis for degradation via caspase pathway, thereby promoting viral replication. The overexpression of Nrf2/HO-1 exerted antiviral activity against SVV, whereas inhibition of this pathway significantly enhanced viral proliferation. HO-1 metabolic products carbon monoxide (CO) and biliverdin (BV) exhibited inhibition of SVV replication. Additionally, HO-1 promotes IFN-I response and ISG expressions, which contribute to its antiviral mechanism

Candidate Homo sapiens genes, from OCR of the figure and alias matching: GTF2H1, SQSTM1, KHDRBS1, NUP62, DCTN4, KEAP1, GABPA, NFE2L2, IFNA1, HMOX1, CXCL10, CXCL11, CXCL12, CXCL13, CXCL14, CXCL9, PF4, CXCL1, CXCL2, CXCL3, CXCL5, CXCL6, CXCL8, PPBP
